SynGO synapse annotation of Rpl18
GO-CAM causal activity model. Organism: Rattus norvegicus.
Rationale: 14/5/2018 Pim rule: NAS_CPLX_1 rationale: Polyribosomes are present in dendritic spines (PMID:12165474, electron microscopy). RL18 is a generally accepted constituent of the ribosome. No functions of RL18 are known independent from the ribosomal complex. Inference to term 'ribosome (GO:0005840)' part_of 'postsynapse (GO:0098794)' is trivial. C_ref CC: PMID:12165474 (dendritic spine head) P_inf CC: SynGO ID #618 P_inf CC additional: - Collins et al.(2006), PMID:16635246, consensus, prep:psd - Distler et al.(2014), PMID:25211037, Table S1, prep:synapse Complex membership: RL18 protein is a fixed member of the 60S ribosomal subunit complex. - Shown in crystal structure (PMID:28138070, see Fig.1, name: eL18) - GO annotations to 'structural constituent of ribosome' (ISO and IEA). Experimental description: "PSD fractions were prepared from rat forebrains largely as previously described (4, 9)." p. 21004

Annotated activities:
1. activity of Rpl18 [author statement without traceable support: PMID 15020595]
   occurs in: ribosome (part of postsynapse) [PMID 15020595]

Gene products: Rpl18